Gluconeogenesis in Lawsonia intracellularis (strain PHE/MN1-00)

Class: Carbohydrate biosynthesis

Member: Fructose-1,6-bisphosphatase class 1, gene fbp (LI0369), UniProt Q1MRF1, EC 3.1.3.11
  beta-D-fructose 1,6-bisphosphate + H2O = beta-D-fructose 6-phosphate + phosphate [RHEA:11064]
  Cofactors: Mg(2+)
  Location: Cytoplasm
  Evidence for the pathway: by sequence model
Member: Triosephosphate isomerase, gene tpiA (LI1132), UniProt Q1MP91, EC 5.3.1.1
  D-glyceraldehyde 3-phosphate = dihydroxyacetone phosphate [RHEA:18585]
  Location: Cytoplasm
  Evidence for the pathway: by sequence model
